FBXL21P (Homo sapiens): relations recorded in PhosphoSitePlus

FBXL21P has its phosphorylation controlled by GSK3B [PMID 32937135].